Target: KEL
Organism: Homo sapiens
Identifier: P23276
Protein name: Kell blood group glycoprotein

Regulation collected from pathway and interaction resources:
1. EDN1 (Endothelin-1) acts on KEL [CellTalkDB, Cellinker, EMBRACE, Fantom5, HPRD, Ramilowski2015, connectomeDB2020, iTALK; PMID 10438732]
2. EDN2 (Endothelin-2) acts on KEL [CellTalkDB, Cellinker, EMBRACE, Fantom5, HPRD, Ramilowski2015, connectomeDB2020, iTALK; PMID 10438732]
3. EDN3 (Endothelin-3) acts on KEL [CellTalkDB, Cellinker, EMBRACE, Fantom5, HPRD, Ramilowski2015, connectomeDB2020, iTALK; PMID 10438732]
4. Binding partners, no direction known: EWSR1 [HPRD, SPIKE; PMID 16189514, 16713569]; XK [HINT, HPRD, SPIKE; PMID 10556484, 9647734, 16189514]

Intercellular roles and location: cell surface, cell surface enzyme, cell surface peptidase, intracellular, plasma membrane, transmembrane, transmembrane predicted